Transcription factor OpWRKY2 positively regulates the biosynthesis of the anticancer drug camptothecin in Ophiorrhiza pumila
The transcription factor OpWRKY2 positively regulates the biosynthesis of the anticancer drug camptothecin in Ophiorrhiza pumila. Xiaolong Hao, et al. Hortic Res. 2021;8:7. PMC7775441, Fig. 1

MVA pathway mevalonate pathway, MEP pathway 2-C-methyl-D-erythritol 4-phosphate pathway, IPP isopentenyl diphosphate, DMAPP dimethylallyl diphosphate, G10H geraniol-10-hydroxylase, SLS secologanin synthase, CPR cytochrome P450 reductase, TDC tryptophan decarboxylase, STR strictosidine synthase. Three dashed arrows indicate that the biosynthetic pathway is unknown.
